MNXR135346: reaction in the MetaNetX namespace

Reaction: 5-amino-1-(5-phospho-beta-D-ribosyl)imidazole-4-carboxamide + 5'-phospho-D-ribulosylmethylideneamine = 5-[(5-phospho-1-deoxy-D-ribulos-1-ylimino)methylamino]-1-(5-phospho-beta-D-ribosyl)imidazole-4-carboxamide + H2O
Not balanced or not checked.
Compounds:
- 5-amino-1-(5-phospho-beta-D-ribosyl)imidazole-4-carboxamide (MNXM1103365; chebi:58475), C9H13N4O8P, charge -2, SMILES NC(=O)C1=C(N)N([C@@H]2O[C@H](COP(=O)([O-])[O-])[C@@H](O)[C@H]2O)C=N1
- 5'-phospho-D-ribulosylmethylideneamine (MNXM37835; chebi:1970)
- 5-[(5-phospho-1-deoxy-D-ribulos-1-ylimino)methylamino]-1-(5-phospho-beta-D-ribosyl)imidazole-4-carboxamide (MNXM1408; chebi:58525), C15H21N5O15P2, charge -4, SMILES NC(=O)C1=C(NC=NCC(=O)[C@H](O)[C@H](O)COP(=O)([O-])[O-])N([C@@H]2O[C@H](COP(=O)([O-])[O-])[C@@H](O)[C@H]2O)C=N1
- H2O (WATER; mnx:WATER), H2O, charge 0, SMILES [H]O[H]
EC numbers: 3.5.1.-

The same reaction in each source database:
- ModelSEED rxn06761: H2O + phosphoribulosylformimino-AICAR-phosphate = AICAR + 5'-Phospho-D-1-ribulosylformimine
